Organism: Homo sapiens
Source: PhosphoSitePlus regulatory sites

Modified sites with a known effect (1):
- K582 sumoylation: QRGAMGPkGEPGIQG | function: sumoylation; protein degradation | PMID 29705808

Protein: SCARA3 (scavenger receptor class A member 3)
Protein type: Membrane protein, integral; Receptor, misc.
UniProt: Q6AZY7
